Complex: LINGO1-NGFR-RTN4R complex
Species: Homo sapiens
Database: CORUM
Description: Triply transfected cells responded to OMgp by activating RhoA, but no activation occurred when binary pairs of NgR1/p75, LINGO-1/p75 or NgR1/LINGO-1 were tested.The binding of LINGO-1 to NgR1, p75 or to both together during CNS development or in response to injury, may modulate RhoA activation status in neurons, and thus control axon growth and extension.
Synonyms: LINGO-1-Nogo-66-p75 signaling complex
Functions: neurogenesis; neuron projection development; generation of neurons
Cell line: COS-7 cells, CG (ciliary ganglion) neurons
Purification: coimmunoprecipitation; enzyme linked immunosorbent assay
Reference: PMID 14966521

Subunits (3):
- NGFR (nerve growth factor receptor): Tumor necrosis factor receptor superfamily member 16
- LINGO1 (leucine rich repeat and Ig domain containing 1): Leucine-rich repeat and immunoglobulin-like domain-containing nogo receptor-interacting protein 1
- RTN4R (reticulon 4 receptor): Reticulon-4 receptor
